# CHRNA7 (cholinergic receptor nicotinic alpha 7 subunit)

Organism: Homo sapiens
Source: PhosphoSitePlus regulatory sites

Modified sites with a known effect (2):
- Y386 phosphorylation: ASNGNLLyIGFRGLD | domain Neur_chan_memb | function: activity, inhibited | PMID 16251431
- Y442 phosphorylation: KILEEVRyIANRFRC | domain Neur_chan_memb | function: activity, inhibited | PMID 16251431

Protein type: Channel, cation; Channel, ligand-gated; Membrane protein, integral; Membrane protein, multi-pass
UniProt: P36544
